Organism: Medicago truncatula (Barrel medic) (Medicago tribuloides)

Sub-pathway: protein N(6)-(lipoyl)lysine from octanoyl-[acyl-carrier-protein]
Step 2 of 2: Lipoyl synthase, mitochondrial, gene LIP1, UniProt B7FM45, EC 2.8.1.8
  [[Fe-S] cluster scaffold protein carrying a second [4Fe-4S](2+) cluster] + N(6)-octanoyl-L-lysyl-[protein] + 2 oxidized [2Fe-2S]-[ferredoxin] + 2 S-adenosyl-L-methionine + 4 H(+) = [[Fe-S] cluster scaffold protein] + N(6)-[(R)-dihydrolipoyl]-L-lysyl-[protein] + 4 Fe(3+) + 2 hydrogen sulfide + 2 5'-deoxyadenosine + 2 L-methionine + 2 reduced [2Fe-2S]-[ferredoxin] [RHEA:16585]
  Cofactors: [4Fe-4S] cluster
  Location: Mitochondrion
  Function: Catalyzes the radical-mediated insertion of two sulfur atoms into the C-6 and C-8 positions of the octanoyl moiety bound to the lipoyl domains of lipoate-dependent enzymes, thereby converting the octanoylated domains into lipoylated derivatives.
  Evidence for the pathway: by sequence model

Pathway: protein lipoylation via endogenous pathway (protein modification) in Medicago truncatula (Barrel medic) (Medicago tribuloides).
